Biosynthetic pathway of three representative pyrroles
Natural pigments derived from plants and microorganisms: classification, biosynthesis, and applications. Qian Tang, et al. Plant Biotechnol J. 2025 Feb;23(2). PMC11772333, F5

Biosynthetic pathway of three representative pyrroles. The synthesis pathways of chlorophyll a (a), prodigiosin and tambjamines (b) are denoted by orange, green, and pink colours, respectively. The rendered light spots show the colours of different substances. The hollow arrow suggests multiple reactions in the step. ALAD, 5‐aminoleculinic acid dehydratase; PBGD, porphobilinogen deaminase; UROS, uroporphyrinogen III synthase; UROD, uroporphyrinogen III decarboxylase; CPO, coproporphyrinogen III oxidase; PPO, protoporphyrinogen IX oxidase; MgCh, Mg‐chelatase; MgMT, Mg‐protoporphyrin IX methyltransferase; MgCY, Mg‐protoporphyrin IX monomethylester cyclase; POR, protochlorophyllide oxidoreductase; DVR, 3,8‐divinyl protochlorophyllide a 8‐vinyl reductase; CHLG, chlorophyll synthase; MAP, 2‐methyl‐3amyl‐pyrrole; MBC, 4‐methoxy‐2,2′‐bipyrrole‐5‐carbaldehyde; DDEA, cis‐dodec‐3en‐1‐amine (Paul et al., 2022; Picott et al., 2020; Tanaka et al., 2011)

Candidate Homo sapiens genes, from OCR of the figure and alias matching: ALAD, UROS, CPO, UROD, MGMT, POR, PIGC
